Reaction: H2O + 4-Nitrophenyl beta-isoprimeverose <-> p-Nitrophenol + beta-Isoprimeverose (SABIO-RK)

Sulfolobus solfataricus: alpha-D-xyloside xylohydrolase (EC 3.2.1.177), xylS (Q9P999). Source: Identification and molecular characterization of the first alpha -xylosidase from an archaeon (PMID 10801892).
  4-Nitrophenyl beta-isoprimeverose + H2O => beta-Isoprimeverose + p-Nitrophenol; recombinant; pH 5.5, 65 °C; kcat 16 ± 1.6 s^-1, concentration(unknown compound) 0.005 to 0.01 mg/ml, Km(4-Nitrophenyl beta-isoprimeverose) 0.00172 ± 0.00046 M, concentration(4-Nitrophenyl beta-isoprimeverose) 0.0002 to 0.007 M, kcat/Km(4-Nitrophenyl beta-isoprimeverose) 9300 M^-1 s^-1